EC 1.1.1.53: 3alpha(or 20beta)-hydroxysteroid dehydrogenase (BRENDA) (part 2 of 2)

Sreenivasulu, G.; Swapna, I.; Rasheeda, M.K.; Ijiri, S.; Adachi, S.; Thangaraj, K.; Senthilkumaran, B. Expression of 20beta-hydroxysteroid dehydrogenase and P450 17alpha-hydroxylase/c17-20 lyase during hCG-induced in vitro oocyte maturation in snake head murrel Channa striatus (2006), Fish Physiol. Biochem., 31, 227-230.
Organisms: Channa striata, Gallus gallus
Protein: snake head murrel [Channa striata]
Substrates and products: 17alpha-hydroxy-3,20-dioxo-4-pregnen-21-oate + NADH -> 17,20alpha-dihydroxy-4-pregnen-3-one-21-oate + NAD+ [Gallus gallus, Channa striata]; 4-pregnen-11beta,21-diol-3,20-dione + NADPH -> 4-pregnen-11beta,20alpha,21-triol-3-one + NADP+ [Gallus gallus]
Cofactors: NADH [Gallus gallus, Channa striata]
Activators (+): estrogen (stimulation of the enzyme found in tissues from kidney, intestine and ovary) [Gallus gallus]
Source tissue: brain [Gallus gallus]; intestine [Gallus gallus]; kidney [Gallus gallus]; liver [Gallus gallus]; ovary [Gallus gallus, Channa striata]; testis [Gallus gallus]
Names used: 20-hydroxysteroid dehydrogenase [Gallus gallus]; 20beta-HSD [Channa striata]; 20HSD [Gallus gallus]

Nakamura, I.; Evans, J.C.; Kusakabe, M.; Nagahama, Y.; Young, G. Changes in steroidogenic enzyme and steroidogenic acute regulatory protein messenger RNAs in ovarian follicles during ovarian development of rainbow trout (Oncorhynchus mykiss) (2005), Gen. Comp. Endocrinol., 144, 224-231.
Organisms: Oncorhynchus mykiss
Protein: rainbow trout
Substrates and products: 17alpha-hydroxy-3,20-dioxo-4-pregnen-21-oate + NADH -> 17,20alpha-dihydroxy-4-pregnen-3-one-21-oate + NAD+
Source tissue: ovarian follicle
Names used: 20beta-HSD; carbonyl reductase-like 20beta-hydroxysteroid dehydrogenase

Albertsson, E.; Kling, P.; Gunnarsson, L.; Larsson, D.G.; Foerlin, L. Proteomic analyses indicate induction of hepatic carbonyl reductase/20beta-hydroxysteroid dehydrogenase B in rainbow trout exposed to sewage effluent (2007), Ecotoxicol. Environ. Safety, 68, 33-39.
Organisms: Oncorhynchus mykiss
Protein: Q9PT36 (isoform A; 13.5fold induction of isoform B when grown downstream from a sewage treatment works, isoform A not affected)
Source tissue: liver
Subunits: x * 30140, isoform A, calculated from the deduced amino acid sequence
Molecular weight: 30140 Da (x * 30140, isoform A, calculated from the deduced amino acid sequence)
pI: 8.11 (isoform A, calculated from the deduced amino acid sequence)
Names used: carbonyl reductase/20beta-hydroxysteroid dehydrogenase A (two isoforms); carbonyl reductase/20beta-hydroxysteroid dehydrogenase B (two isoforms); CR/20beta-HSD A; CR/20beta-HSD B

Hoffmann, F.; Sotriffer, C.; Evers, A.; Xiong, G.; Maser, E. Understanding oligomerization in 3alpha-hydroxysteroid dehydrogenase/carbonyl reductase from Comamonas testosteroni: an in silico approach and evidence for an active protein (2007), J. Biotechnol., 129, 131-139.
Organisms: Comamonas testosteroni
Protein: able to use steroids as sole carbon source
Reaction and mechanism: androstan-3alpha,17beta-diol + NAD+ = 17beta-hydroxyandrostan-3-one + NADH + H+ (catalytic residues are Ser114, Tyr127, and Lys131)
Natural substrates and products: catalyzes the oxidoreduction of a variety of steroid substrates, including the steroid antibiotic fusidic acid, catalyzes the interconversion of hydroxy and oxo groups at position 3 of the steroid ring structure, enzyme is capable of catalyzing the carbonyl reduction of non-steroidal xenobiotic carbonyl compounds, contributes to the bioremediation of natural and synthetic toxicants, plays a central role in steroid metabolism
Subunits: x * 23380, insertion protein, calculated from the deduced amino acid sequence, confirmed by SDS-PAGE; dimer (crystal structure analysis, in silico data)
Molecular weight: 23380 Da (x * 23380, insertion protein, calculated from the deduced amino acid sequence, confirmed by SDS-PAGE)
Cloning: native and insertion protein, expressed as His-tag fusion protein in Escherichia coli XL1-blue and BL21
Purification: recombinant protein using His-tag
Names used: 3alpha-HSD/CR; 3alpha-hydroxysteroid dehydrogenase/carbonyl reductase (belongs to the short chain dehydrogenase/reductase (SDR) protein superfamily)

Mittelholzer, C.; Andersson, E.; Consten, D.; Hirai, T.; Nagahama, Y.; Norberg, B. 20 beta-hydroxysteroid dehydrogenase and CYP19A1 are differentially expressed during maturation in Atlantic cod (Gadus morhua) (2007), J. Mol. Endocrinol., 39, 319-328.
Organisms: Gadus morhua
Protein: A8CZB9 (down regulation in the period from January to July)
Natural substrates and products: catalyzes the NADPH reduction of carbonyl compounds and steroids, steroidogenic enzyme, key enzyme for the production of maturation-induced steroid
Cofactors: NADPH
Source tissue: brain; gill; heart; kidney; low expression in testis, muscle, intestine, and liver; ovary; spleen
Names used: 20beta-HSD

Sreenivasulu, G.; Senthilkumaran, B. New evidences for the involvement of 20beta-hydroxysteroid dehydrogenase in final oocyte maturation of air-breathing catfish (2009), Gen. Comp. Endocrinol., 163, 259-269.
Organisms: Clarias gariepinus
Substrates and products: 17alpha-hydroxyprogesterone + NADPH + H+ -> 17alpha,20beta-dihydroxy-4-pregnene-3-one + NADP+
Inhibitors (-): diclofenac 100 microM reduces carbonyl reductase activity by 66%; indomethacin 10 microM reduces carbonyl reductase activity by 69%; Phenylbutazone 50 microM reduces carbonyl reductase activity by 51%
Source tissue: brain; fat body; gill; heart; kidney; liver; muscle; ovarian follicle; testis
Molecular weight: 30000 SDS-PAGE
Cloning: subcloned in Escherichia coli strain BL21
Names used: 20beta-HSD; 20beta-hydroxysteroid dehydrogenase

Tokarz, J.; Mindnich, R.; Norton, W.; Moeller, G.; Hrabe de Angelis, M.; Adamski, J. Discovery of a novel enzyme mediating glucocorticoid catabolism in fish: 20beta-hydroxysteroid dehydrogenase type 2 (2012), Mol. Cell. Endocrinol., 349, 202-213.
Organisms: Danio rerio
Substrates and products: cortisone + NADPH + H+ -> 20beta-hydroxycortisone + NADP+ (product: i.e. 4-pregnen-17alpha,20beta,21-triol-3,11-dione)
Cofactors: not active: NADH; NADPH
KM: 0.142 mM for cortisone (pH 7.3, 28°C)
Expression: expressed during embryonic development
Localisation: endoplasmic reticulum
Source tissue: in adult tissues, isoform 20beta-HSD type 2 shows a ubiquitous expression pattern with some minor sex-specific differences

Tokarz, J.; Norton, W.; M๖ller, G.; Hrabe de Angelis, M.; Adamski, J. Zebrafish 20beta-hydroxysteroid dehydrogenase type 2 is important for glucocorticoid catabolism in stress response (2013), PLoS ONE, 8, e54851.
Organisms: Danio rerio
Function: physiological function (isoform 20beta-HSD type 2 is involved in cortisol catabolism and stress response. The morpholino-induced knock-down of gene expression in zebrafish embryos reveals no developmental phenotype under normal culture conditions, but prominent effects are observed after a cortisol challenge. 20beta-Hydroxycortisone is not a physiological ligand for the zebrafish glucocorticoid or mineralocorticoid receptor but is excreted into the fish holding water)
Expression: up-regulated (transcripts are up-regulated upon cortisol treatment. A cortisol-independent, short-term physical stressor leads to the up-regulation of isoforms 11beta-HSD2 and 20beta-HSD2 expression along with several hypothalamus-pituitary-interrenal axis genes)
Names used: 20beta-HSD type 2

Zhang, B.; Zhu, D.; Hu, X.; Zhou, M.; Shang, P.; Lin, S. Human 3-alpha hydroxysteroid dehydrogenase type 3 (3alpha-HSD3): The V54L mutation restricting the steroid alternative binding and enhancing the 20alpha-HSD activity (2014), J. Steroid Biochem. Mol. Biol., 141, 135-143.
Organisms: Homo sapiens
Substrates and products: 5alpha-dihydrotestosterone + NADP+ -> 5alpha-androstane-3,17-dione + NADPH + H+; progesterone + NADP+ -> 20beta-hydroxy-pregn-4-ene-3-one + NADPH + H+
Cofactors: NADP+
KM: 0.00084 mM for progesterone (wild type enzyme, at pH 7.4 and 37°C); 0.00213 mM for progesterone (mutant enzyme, at pH 7.4 and 37°C); 0.00218 mM for 5alpha-dihydrotestosterone (wild type enzyme, at pH 7.4 and 37°C); 0.07103 mM for 5alpha-dihydrotestosterone (mutant enzyme, at pH 7.4 and 37°C)
kcat: 0.004 s-1 for progesterone (wild type enzyme, at pH 7.4 and 37°C); 0.039 s-1 for progesterone (mutant enzyme, at pH 7.4 and 37°C); 0.061 s-1 for 5alpha-dihydrotestosterone (wild type enzyme, at pH 7.4 and 37°C); 0.115 s-1 for 5alpha-dihydrotestosterone (mutant enzyme, at pH 7.4 and 37°C)
kcat/KM: 100 mM-1 s-1 for 5alpha-dihydrotestosterone (mutant enzyme, at pH 7.4 and 37°C); 250 mM-1 s-1 for progesterone (wild type enzyme, at pH 7.4 and 37°C); 1100 mM-1 s-1 for progesterone (mutant enzyme, at pH 7.4 and 37°C); 1680 mM-1 s-1 for 5alpha-dihydrotestosterone (wild type enzyme, at pH 7.4 and 37°C)
Variants: V54L (the mutation restricts the steroid alternative binding and enhances the 20alpha-hydroxysteroid dehydrogenase activity of the enzyme)
Crystal structure: in complex with NADP+ and progesterone, sitting drop vapor diffusion method, using 100 mM sodiumcacodylate buffer (pH 6.0), 200 mM ammonium sulfate, 24-26% (w/v) polyethylene glycol 3350
Cloning: expressed in Escherichia coli BL21(DE3)pLysS cells
Purification: glutathione agarose column chromatography and Q-Sepharose column chromatography
Names used: 3-alpha hydroxysteroid dehydrogenase type 3; 3alpha-HSD3

Wu, Y.; Li, L.; Zhou, S.; Shen, Q.; Lin, H.; Zhu, Q.; Sun, J.; Ge, R.S. Apigenin inhibits rat neurosteroidogenic 5alpha-reductase 1 and 3alpha-hydroxysteroid dehydrogenase (2017), Neurochem. Int., 110, 84-90 .
Organisms: Rattus norvegicus
Protein: Rdh16 (P50170)
Substrates and products: 5alpha-dihydrotestosterone + NADPH -> 5alpha-androstan-3alpha,17beta-diol + NAD+
Inhibitors (-): apigenin (significant inhibition at 0.1 mM)
KM: 0.00317 mM for 5alpha-dihydrotestosterone (37°C, pH 7.2)
Localisation: cytosol
Cloning: expression in Cos-1 cells
Names used: retinol dehydrogenase 2; RoDH2

Vazirzadeh, A.; Guiguen, Y. Differential expression of subunits of 20?-hydroxysteroid dehydrogenase during gametogenesis in rainbow trout (Oncorhychus mykiss) (2017), Anim. Reprod. Sci., 184, 139-148 .
Organisms: Oncorhynchus mykiss
Function: metabolism (key enzyme involved in the biosynthesis and activation of steroid hormones); physiological function (in fish the enzyme acts during final oocyte and sperm maturation and plays a role in initiating gametogenesis, as well as serving other metabolic functions in fish)
Source tissue: brain (weak expression of subunit A, moderate expression of subunit B); gill (high expression of subunit A, moderate expression of subunit B); heart (weak expression of subunit A, weak expression of subunit B); hypophysis (weak expression of subunit A, moderate expression of subunit B); kidney (head kidney, weak expression of subunit A, high expression of subunit B); kidney (trunk kidney, moderate expression of subunit A, highest expression of subunit B); larva (during the larval developmental stage, male fish show higher expression levels of both subunits of gene than females); liver (high expression of subunit A, weak expression of subunit B); muscle (weak expression of subunit A, weak expression of subunit B); oocyte (the highest expression of subunit A is observed in mature oocyte samples, while post ovulatory oocytes show the lowest copy numbers of the gene. Post-ovulatory oocyte shows the lowest expression level of subunit B); ovary (at late vitellogenesis stage, moderate expression of subunit A, highest expression of subunit B); ovary (at the late vitellogenesis stage, high expression of subunit A. Highest expression of subunit B is observed in ovary at late vitellogenesis stage); skin (high expression of subunit A, moderate expression of subunit B); spleen (weak expression of subunit A, moderate expression of subunit B); stomach (high expression of subunit A, highest expression of subunit B); testis (at stage II, moderate expression of subunit A, weak expression of subunit B); testis (the highest expression of subunit B is observed in testis stage VIII, while the weakest signal of subunit B is at testis stage III. Testis stages IV-V show relatively high expression of subunit B, while a moderate expression is observed at testis stages I and II)
Names used: 20beta-HSD; 20beta-hydroxysteroid dehydrogenase

Devendran, S.; Mendez-Garcia, C.; Ridlon, J. Identification and characterization of a 20beta-HSDH from the anaerobic gut bacterium Butyricicoccus desmolans ATCC 43058 (2017), J. Lipid Res., 58, 916-925 .
Organisms: Agathobaculum desmolans
Substrates and products: 11-deoxycortisol + NADH + H+ i.e. 4-pregnen-17,21-diol-3,20-dione, 49.8% of the activity compared to cortisone; products: ? + NAD+; 11-deoxycortisol + NADH + H+ i.e. 4-pregnen-17,21-diol-3,20-dione, 49.8% of the activity compared to cortisone; products: ATCC 43058 ? + NAD+; 20beta-hydroxycortisone + NADH + H+ under in vitro conditions, the enzyme catalyzes reductive reaction far more readily than oxidative reaction; products: cortisone + NADH + H+; 20beta-hydroxycortisone + NADH + H+ under in vitro conditions, the enzyme catalyzes reductive reaction far more readily than oxidative reaction; products: ATCC 43058 cortisone + NADH + H+; corticosterone + NADH + H+ i.e. 4-pregnen-11beta,21-diol-3,20-dione, 39.8% of the activity compared to cortisone; products: ? + NAD+; corticosterone + NADH + H+ i.e. 4-pregnen-11beta,21-diol-3,20-dione, 39.8% of the activity compared to cortisone; products: ATCC 43058 ? + NAD+; cortisone + NADH + H+ the equilibrium for the recombinant enzyme clearly favors the reductive direction. Cortisol is the preferred substrate, as it is more rapidly converted to 20beta-dihydrocortisol relative to other structurally similar steroids tested; products: 20beta-hydroxycortisone + NAD+; cortisone + NADH + H+ the equilibrium for the recombinant enzyme clearly favors the reductive direction. Cortisol is the preferred substrate, as it is more rapidly converted to 20beta-dihydrocortisol relative to other structurally similar steroids tested; products: ATCC 43058 20beta-hydroxycortisone + NAD+; tetrahydrocortisol + NADH + H+ i.e. 5beta-pregnan-3alpha,11beta,17,21-tetrol-20-one, 49.2% of the activity compared to cortisone; products: ? + NAD+; tetrahydrocortisol + NADH + H+ i.e. 5beta-pregnan-3alpha,11beta,17,21-tetrol-20-one, 49.2% of the activity compared to cortisone; products: ATCC 43058 ? + NAD+
Cofactors: NAD+; NADH
Subunits: homotetramer 4 * 33800, SDS-PAGE
Molecular weight: 134500 gel filtration
Cloning: heterologously overexpressed in Escherichia coli
Names used: 20beta-HSDH; desE
KM (mM): 0.0008 cortisone pH and temperature not specified in the publication
Organism: Agathobaculum desmolans; Agathobaculum desmolans ATCC 43058
pH Optimum: 7 7.5 reductive direction; 8.5 9.25 oxidative direction
pH Range: 4 10 steroid reduction is observed within the pH range 4.0-10, retaining 19.9% of maximal activity at pH 4.0 and 29.5% of maximal activity at pH 10.0

Tokarz, J.; Lintelmann, J.; Moeller, G.; Adamski, J. Substrate multispecificity among 20?-hydroxysteroid dehydrogenase type 2 members (2020), Mol. Cell. Endocrinol., 510, 110822 .
Organisms: Danio rerio
Substrates and products: cortisone + NADPH + H+ -> 20beta-hydroxycortisone + NADP+ (no activity with NAD+)
Cofactors: NADP+ (no activity with NAD+)
KM: 0.000142 mM for cortisone (28°C, pH not specified in the publication)
Function: metabolism (the enzyme mediates glucocorticoid catabolism in fish, important enzyme in cortisol catabolism)
Localisation: endoplasmic reticulum
Source tissue: embryo (th enzyme is expressed throughout the whole embryonic development); gill (high expression); gonad (high expression); intestine (high expression); kidney (high expression); liver (high expression); in adult tissues 20beta-HSD type 2 shows a ubiquitous expression pattern with some minor sex-specific differences
Names used: 20beta-HSD type 2; 20beta-hydroxysteroid dehydrogenase type 2; SDR12C55